Data on one enzyme class from the literature (BRENDA) (part 1 of 5)
Reaction and mechanism in Rhodococcus erythropolis: a 3-oxosteroid + acceptor = a 3-oxo-DELTA1-steroid + reduced acceptor (sequential linear mechanism) [Wojcik 2021]
Natural substrates and products in Rhodococcus erythropolis: 4-androstene-3,17-dione + acceptor -> 1,4-androstadiene-3,17-dione + reduced acceptor (involved in steroid catabolism) [van der Geize 2002]; 9alpha-hydroxy-4-androstene-3,17-dione + acceptor -> 9alpha-hydroxy-1,4-androstadiene 3,17-dione + reduced acceptor (involved in steroid catabolism) [van der Geize 2002]; 4-androstene-3,17-dione + FAD -> 1,4-androstadiene-3,17-dione + FADH2 [Rohman 2012]; a 3-oxosteroid + acceptor -> a 3-oxo-delta1-steroid + reduced acceptor [Wang 2017, Kreit 2019, D'Arcy 2019]; 4-androstene-3,17-dione + acceptor -> 1,4-androstadiene-3,17-dione + reduced acceptor [Kreit 2019, Wojcik 2021]; androst-4-ene-3,17-dione + acceptor -> androsta-1,4-diene-3,17-dione + reduced acceptor [D'Arcy 2019]
Substrates and products in Rhodococcus erythropolis: 4-androstene-3,17-dione + acceptor -> 1,4-androstadiene-3,17-dione + reduced acceptor (acceptor: phenazine methosulfate/2,6-dichlorophenolindophenol system. The enzyme does not show any activity in presence of nitro blue tetrazolium) [van der Geize 2002]; 9alpha-hydroxy-4-androstene-3,17-dione + acceptor -> 9alpha-hydroxy-1,4-androstadiene 3,17-dione + reduced acceptor (acceptor: phenazine methosulfate/2,6-dichlorophenolindophenol system. The enzyme does not show any activity in presence of nitro blue tetrazolium) [van der Geize 2002]; 11beta-cortisol + 2,6-dichlorophenol-indophenol -> (11beta)-11,17,21-trihydroxypregna-1,4-diene-3,20-dione + reduced 2,6-dichlorophenol-indophenol [Knol 2008]; 23,24-bis-nor-5alpha-cholestan-3-one acid + 2,6-dichlorophenol-indophenol -> ? [Knol 2008]; 4-androstene-3,17-dione + 2,6-dichlorophenol-indophenol -> 1,4-androstene-3,17-dione + reduced 2,6-dichlorophenol-indophenol [Knol 2008]; 4-pregnene-3,20-dione + acceptor -> 1,4-pregnene-3,20 dione + reduced acceptor [Knol 2008]; 5alpha-androstan-3-one-17beta-ol + 2,6-dichlorophenol-indophenol -> (5alpha,17beta)-17-hydroxyandrost-1-en-3-one + reduced 2,6-dichlorophenol-indophenol [Knol 2008]; 5alpha-androstan-3-one-17beta-ol + 2,6-dichlorophenol-indophenol -> (5alpha,17beta)-17-hydroxyandrost-1-en-3-one + reduced 2,6-dichlorophenol-indophenol (KSTD3 shows highest activity on 5alpha-androstan-3-one-17beta-ol which is also known as 17beta-hydroxy-5alpha-androstane-3-one) [Knol 2008]; 5alpha-androstane-3,17-dione + 2,6-dichlorophenol-indophenol -> 5beta-androst-1-en-3,17-dione + reduced 2,6-dichlorophenol-indophenol [Knol 2008]; 5alpha-androstane-3,17-dione + 2,6-dichlorophenol-indophenol -> 5beta-androst-1-en-3,17-dione + reduced 2,6-dichlorophenol-indophenol (KSTD3 shows highest activity with 5alpha-androstane-3,17-dione) [Knol 2008]; 5alpha-pregnane-3,20-dione + 2,6-dichlorophenol-indophenol -> 5alpha-pregn-1-en-3,20-dione + reduced 2,6-dichlorophenol-indophenol [Knol 2008]; 9alpha-hydroxy-4-androstene-3,17-dione + 2,6-dichlorophenol-indophenol -> 9alpha-hydroxy-1,4-androstadiene 3,17-dione + reduced 2,6-dichlorophenol-indophenol [Knol 2008]; 9alpha-hydroxy-4-androstene-3,17-dione + 2,6-dichlorophenol-indophenol -> 9alpha-hydroxy-1,4-androstadiene 3,17-dione + reduced 2,6-dichlorophenol-indophenol (preferred substrate of isozyme KSTD2) [Knol 2008]; 9alpha-hydroxy-4-androstene-3,17-dione + 2,6-dichlorophenol-indophenol -> 9alpha-hydroxy-androst-1,4-diene-3,17-dione + reduced 2,6-dichlorophenol-indophenol [Knol 2008, Rohman 2013]
Substrates and products in Rhodococcus erythropolis: 4-androstene-3,17-dione, 9alpha-hydroxy-4-androstene-3,17-dione, 11beta-cortisol, 23,24-bis-nor-5alpha-cholestan-3-one acid, 5beta-androstane-3,17-dione, 1-(5alpha)-androstene-3,17-dione, 11alpha-hydroxy-4-norandrostene-3,17-dione, 1,4-androstadiene-3,17-dione, dehydroisoandrosterone, 4-cholesten-3-one, 5alpha-cholestan-3-one, and 5alpha-androstan-3beta-ol,17-one are no substrates [Knol 2008]; 5beta-androstane-3,17-dione, 1-(5alpha)-androstene-3,17-dione, 11alpha-hydroxy-4-norandrostene-3,17-dione, 1,4-androstadiene-3,17-dione, dehydroisoandrosterone, 4-cholesten-3-one, 5alpha-cholestan-3-one, and 5alpha-androstan-3beta-ol,17-one are no substrates [Knol 2008]; 5beta-androstane-3,17-dione, [1-(5alpha)-androstene-3,17-dione], 11alpha-hydroxy-4-norandrostene-3,17-dione, 1,4-androstadiene-3,17-dione, dehydroisoandrosterone, 4-cholesten-3-one, 5alpha-cholestan-3-one, and 5alpha-androstan-3beta-ol,17-one are no substrates [Knol 2008]; progesterone + 2,6-dichlorophenol-indophenol -> pregna-1,4-diene-3,20-dione + reduced 2,6-dichlorophenol-indophenol [Knol 2008, Wojcik 2021]; 4-androstene-3,17-dione + 2,6-dichlorophenol-indophenol -> 1,4-androstadiene-3,17-dione + reduced 2,6-dichlorophenol-indophenol [Rohman 2013]; in catalytic mechanism Tyr487 and Gly491 work in tandem to promote keto-enol tautomerization and increase the acidity of the C2 hydrogen atoms of the substrate. With assistance of Tyr119, the general base Tyr318 abstracts the axialbeta-hydrogen from C2 as a proton, whereas the FAD accepts the axial alpha-hydrogen from the C1 atom of the substrate as a hydride ion [Rohman 2013]; 11beta,17alpha,21-trihydroxypregn-4-ene-3,20-dione + 2,6-dichlorphenolindophenol -> 1,4-pregnene-17alpha,21-diol-3,11,20-trione + reduced 2,6-dichlorphenolindophenol (hydrocortisone) [Wang 2017]; 11beta,17alpha,21-trihydroxypregn-4-ene-3,20-dione + acceptor -> 1,4-pregnene-17alpha,21-diol-3,11,20-trione + reduced acceptor (hydrocortisone) [Wang 2017, D'Arcy 2019]; 11beta,17alpha,21-trihydroxypregn-4-ene-3,20-dione + phenazine methosulfate -> 1,4-pregnene-17alpha,21-diol-3,11,20-trione + reduced phenazine methosulfate (hydrocortisone) [Wang 2017]; 11beta,17alpha,21-trihydroxypregn-4-ene-3,20-dione acetate + acceptor -> 1,4-pregnene-17alpha,21-diol-3,11,20-trione acetate + reduced acceptor (hydrocortisone) [Wang 2017]; 11beta,17alpha,21-trihydroxypregn-4-ene-3,20-dione acetate + acceptor -> 1,4-pregnene-17alpha,21-diol-3,11,20-trione acetate + reduced acceptor (hydrocortisone acetate) [Wang 2017]
Substrates and products in Rhodococcus erythropolis: 17alpha-hydroxypregn-4-ene-3,20-dione + acceptor -> ? + reduced acceptor [Wang 2017]; 21-acetoxy-pregna-4,9(11),16-triene-3,20-dinone + acceptor -> ? + reduced acceptor [Wang 2017]; 21-chloro-17-hydroxy-pregna-4,9(11)-diene-3,20-dione + acceptor -> ? + reduced acceptor [Wang 2017]; 4-androsten-3-one-5-ene-17-carboxylic acid + acceptor -> ? + reduced acceptor [Wang 2017]; 4-androstene-3,17-dione + acceptor -> 1,4-androstadiene-3,17-dione + reduced acceptor [Wang 2017]; 9alpha-hydroxy-4-androstene-3,17-dione + acceptor -> 9alpha-hydroxy-1,4-androstadiene 3,17-dione + reduced acceptor [Wang 2017]; androst-4,9(11)-diene-3,17-dione + acceptor -> ? + reduced acceptor [Wang 2017]; cortexolone + 2,6-dichlorophenol-indophenol -> ? + reduced 2,6-dichlorophenol-indophenol [Wang 2017]; cortisone + acceptor -> ? + reduced acceptor [Wang 2017]; KstD from Rhodococcus erythropolis WY 1406 exhibits high catalytic efficiency toward androst-4,9(11)-diene-3,17-dione, 21-acetoxy-pregna-4,9(11),16-triene-3,20-dione, and cortexolone, where in all three cases the Km values are 2.5-4fold lower than that toward hydrocortisone. 4-Androstene-3,17-dione is a good substrate. Substrate specificity, overview. Assay method evaluation and optimization [Wang 2017]; progesterone + acceptor -> pregna-1,4-diene-3,20-dione + reduced acceptor [Wang 2017, D'Arcy 2019]; testosterone + 2,6-dichlorophenol-indophenol -> 17beta-hydroxyandrost-1,4-diene-3-one + reduced 2,6-dichlorophenol-indophenol [Wang 2017]; 4-androstene-3,17-dione + acceptor -> 1,4-androstadiene-3,17-dione + reduced acceptor (KSTD1, which is reported to be inactive with this substrates can catalyze the reaction if the solubility problem is addressed, e.g. by 2-hydroxpropyl-beta-cyclodextrin) [Wojcik 2021]; 4-cholesten-3-one + 2,6-dichlorophenol-indophenol -> ? + reduced acceptor [Wojcik 2021]; 6-dehydrotestosterone acetate + 2,6-dichlorophenol-indophenol -> ? + reduced 2,6-dichlorophenol-indophenol [Wojcik 2021]; androstanolone + acceptor -> ? + reduced acceptor [Wojcik 2021]; diosgenone + acceptor -> ? + reduced acceptor [Wojcik 2021]; enzyme substrate specificity, structure-function analysis. KSTDs catalyze regio- and stereoselective dehydrogenation between C1 and C2 atoms of steroid ring A. Enzyme KSTD1 prefers smaller 3-oxosteroids [Wojcik 2021]; testosterone propionate + 2,6-dichlorophenol-indophenol -> 17beta-hydroxyandrost-1,4-diene-3-one propionate + reduced 2,6-dichlorophenol-indophenol [Wojcik 2021]
Substrates and products in Rhodococcus erythropolis: 11-deoxycorticosterone + acceptor -> 21-hydroxypregna-1,4-diene-3,20-dione + reduced acceptor [D'Arcy 2019]; 17alpha-hydroxyprogesterone + acceptor -> 17alpha-hydroxy-pregna-1,4-diene-3,20-dione + reduced acceptor [D'Arcy 2019]; cortisone + acceptor -> prednisone + reduced acceptor [D'Arcy 2019]; dihydrotestosterone + acceptor -> ? + reduced acceptor [D'Arcy 2019]; hydrocortisone 21-hemisuccinate + acceptor -> ? + reduced acceptor [D'Arcy 2019]; 3-ketosteroid DELTA1-dehydrogenase (DELTA1-KstD) catalyzes the C-1 and C-2 desaturation of ring A. A direct-coupled flurometric assay is developed based on resazurin, which is a weakly fluorescent redox dye that is irreversibly reduced when it accepts protons released from a donor molecule. Reduction of resazurin results in the formation of the highly fluorescent product, resorufin. In this assay, DELTA1-KstDR removes and donates two protons and two electrons from C-1 and C-2 of ring-A directly to resazurin, resulting in the formation of resorufin and water. This reduction can be measured by monitoring the increase in fluorescence intensity with time, allowing the assessment of the initial rates of DELTA1-KstDR substrate conversion. Substrate specificity analysis of the recombinant enzyme DELTA1-KstDR, overview. Poor or no activity with mifepristone, cholesterol, pregnenolone, dehydroepiandrosterone, corticosterone, 7beta-hydroxycholestenone, prednisolone, cholestenone, and aldosterone [D'Arcy 2019]; prednisolone + acceptor -> ? + reduced acceptor [D'Arcy 2019]; pregn-4-ene-3,20-dione + acceptor -> pregn-1,4-diene-3,20-dione + reduced acceptor (preferred substrate by synthetic recombinant enzyme DELTA1-KstDR) [D'Arcy 2019]; spironolactone + acceptor -> ? + reduced acceptor [D'Arcy 2019]; testosterone + acceptor -> 17beta-hydroxyandrost-1,4-diene-3-one + reduced acceptor [D'Arcy 2019]
Cofactors in Rhodococcus erythropolis: FAD (prosthetic group, flavoenzyme) [Rohman 2012]; FAD (the C1 and C2 atoms of the substrate are at reaction distance to the N5 atom of the isoalloxazine ring of FAD and the hydroxyl group of Tyr318, respectively, whereas the C3 carbonyl group is at hydrogen bonding distance from the hydroxyl group of Tyr487 and the backbone amide of Gly491) [Rohman 2013]; 2,6-dichlorophenolindophenol [Wang 2017]; phenazine methosulfate [Wang 2017]; 2,6-dichlorophenolindophenol (DCPIP) [Wojcik 2021]
Activators (+) in Rhodococcus erythropolis: 2-hydroxypropyl-beta-cyclodextrin (HBC, solubilizes and activates) [Wojcik 2021]
KM in Rhodococcus erythropolis: 0.017 mM for 4-androstene-3,17-dione (pH 7.0, 30°C) [van der Geize 2002]; 0.165 mM for 9alpha-hydroxy-4-androstene-3,17-dione (pH 7.0, 30°C) [van der Geize 2002]; 0.003 mM for progesterone (apparent value, in 50 mM Tris (pH 7.4), at 30°C) [Knol 2008]; 0.005 mM for 4-androstene-3,17-dione (apparent value, in 50 mM Tris (pH 7.4), at 30°C) [Knol 2008]; 0.006 mM for 5alpha-androstan-3-one-17beta-ol (apparent value, in 50 mM Tris (pH 7.4), at 30°C) [Knol 2008]; 0.007 mM for 5alpha-pregnane-3,20-dione (apparent value, in 50 mM Tris (pH 7.4), at 30°C) [Knol 2008]; 0.013 mM for 5alpha-androstane-3,17-dione (apparent value, in 50 mM Tris (pH 7.4), at 30°C) [Knol 2008]; 0.014 mM for 5alpha-pregnane-3,20-dione (apparent value, in 50 mM Tris (pH 7.4), at 30°C) [Knol 2008]; 0.018 mM for progesterone (apparent value, in 50 mM Tris (pH 7.4), at 30°C) [Knol 2008]; 0.021 mM for 5alpha-pregnane-3,20-dione (apparent value, in 50 mM Tris (pH 7.4), at 30°C) [Knol 2008]; 0.026 mM for 23,24-bis-nor-5alpha-cholestan-3-one acid (apparent value, in 50 mM Tris (pH 7.4), at 30°C) [Knol 2008]; 0.029 mM for progesterone (apparent value, in 50 mM Tris (pH 7.4), at 30°C) [Knol 2008]; 0.036 mM for 5alpha-androstane-3,17-dione (apparent value, in 50 mM Tris (pH 7.4), at 30°C) [Knol 2008]; 0.036 mM for 5alpha-androstan-3-one-17beta-ol (apparent value, in 50 mM Tris (pH 7.4), at 30°C) [Knol 2008]; 0.058 mM for 9alpha-hydroxy-4-androstene-3,17-dione (apparent value, in 50 mM Tris (pH 7.4), at 30°C) [Knol 2008]; 0.059 mM for 5alpha-androstane-3,17-dione (apparent value, in 50 mM Tris (pH 7.4), at 30°C) [Knol 2008]; 0.064 mM for 11beta-cortisol (apparent value, in 50 mM Tris (pH 7.4), at 30°C) [Knol 2008]; 0.07 mM for 5alpha-androstan-3-one-17beta-ol (apparent value, in 50 mM Tris (pH 7.4), at 30°C) [Knol 2008]; 0.074 mM for 23,24-bis-nor-5alpha-cholestan-3-one acid (apparent value, in 50 mM Tris (pH 7.4), at 30°C) [Knol 2008]; 0.104 mM for 4-androstene-3,17-dione (apparent value, in 50 mM Tris (pH 7.4), at 30°C) [Knol 2008]; 0.119 mM for 9alpha-hydroxy-4-androstene-3,17-dione (apparent value, in 50 mM Tris (pH 7.4), at 30°C) [Knol 2008]; 0.557 mM for 11beta-cortisol (apparent value, in 50 mM Tris (pH 7.4), at 30°C) [Knol 2008]; 0.037 mM for 4-androstene-3,17-dione (wild-type, pH 8.0, 22°C) [Rohman 2013]; 0.193 mM for 4-androstene-3,17-dione (mutant Y487F, pH 8.0, 22°C) [Rohman 2013]; 0.335 mM for 4-androstene-3,17-dione (mutant Y119F, pH 8.0, 22°C) [Rohman 2013]; 0.0123 mM for cortexolone (pH 8.0, 30°C) [Wang 2017]
KM in Rhodococcus erythropolis: 0.014 mM for androst-4,9(11)-diene-3,17-dione (pH 8.0, 30°C) [Wang 2017]; 0.0178 mM for 21-acetoxy-pregna-4,9(11),16-triene-3,20-dinone (pH 8.0, 30°C) [Wang 2017]; 0.0182 mM for 17alpha-hydroxypregn-4-ene-3,20-dione (pH 8.0, 30°C) [Wang 2017]; 0.0193 mM for 21-chloro-17-hydroxy-pregna-4,9(11)-diene-3,20-dione (pH 8.0, 30°C) [Wang 2017]; 0.0202 mM for progesterone (pH 8.0, 30°C) [Wang 2017]; 0.0226 mM for testosterone (pH 8.0, 30°C) [Wang 2017]; 0.0232 mM for 11beta,17alpha,21-trihydroxypregn-4-ene-3,20-dione acetate (pH 8.0, 30°C) [Wang 2017]; 0.0272 mM for cortisone (pH 8.0, 30°C) [Wang 2017]; 0.0463 mM for 11beta,17alpha,21-trihydroxypregn-4-ene-3,20-dione (pH 8.0, 30°C) [Wang 2017]; 0.0481 mM for 4-androstene-3,17-dione (pH 8.0, 30°C) [Wang 2017]; 0.0509 mM for 9alpha-hydroxy-4-androstene-3,17-dione (pH 8.0, 30°C) [Wang 2017]; 0.2462 mM for 4-androsten-3-one-5-ene-17-carboxylic acid (pH 8.0, 30°C) [Wang 2017]; steady-state kinetics, kinetic model [Wojcik 2021]
kcat in Rhodococcus erythropolis: 0.036 s-1 for 4-androstene-3,17-dione (mutant Y119F, pH 8.0, 22°C) [Rohman 2013]; 1.7 s-1 for 4-androstene-3,17-dione (mutant Y487F, pH 8.0, 22°C) [Rohman 2013]; 68.1 s-1 for 4-androstene-3,17-dione (wild-type, pH 8.0, 22°C) [Rohman 2013]; 12.8 s-1 for 21-chloro-17-hydroxy-pregna-4,9(11)-diene-3,20-dione (pH 8.0, 30°C) [Wang 2017]; 20.3 s-1 for 11beta,17alpha,21-trihydroxypregn-4-ene-3,20-dione acetate (pH 8.0, 30°C) [Wang 2017]; 20.6 s-1 for cortexolone (pH 8.0, 30°C) [Wang 2017]; 21.4 s-1 for 9alpha-hydroxy-4-androstene-3,17-dione (pH 8.0, 30°C) [Wang 2017]; 21.4 s-1 for 17alpha-hydroxypregn-4-ene-3,20-dione (pH 8.0, 30°C) [Wang 2017]; 22.3 s-1 for androst-4,9(11)-diene-3,17-dione (pH 8.0, 30°C) [Wang 2017]; 24.6 s-1 for cortisone (pH 8.0, 30°C) [Wang 2017]; 25.4 s-1 for progesterone (pH 8.0, 30°C) [Wang 2017]; 25.8 s-1 for testosterone (pH 8.0, 30°C) [Wang 2017]; 26.9 s-1 for 21-acetoxy-pregna-4,9(11),16-triene-3,20-dinone (pH 8.0, 30°C) [Wang 2017]; 40.8 s-1 for 4-androsten-3-one-5-ene-17-carboxylic acid (pH 8.0, 30°C) [Wang 2017]; 47.5 s-1 for 4-androstene-3,17-dione (pH 8.0, 30°C) [Wang 2017]; 50.2 s-1 for 11beta,17alpha,21-trihydroxypregn-4-ene-3,20-dione (pH 8.0, 30°C) [Wang 2017]
kcat/KM in Rhodococcus erythropolis: 0.108 mM-1 s-1 for 4-androstene-3,17-dione (mutant Y119F, pH 8.0, 22°C) [Rohman 2013]; 9.1 mM-1 s-1 for 4-androstene-3,17-dione (mutant Y487F, pH 8.0, 22°C) [Rohman 2013]; 1838 mM-1 s-1 for 4-androstene-3,17-dione (wild-type, pH 8.0, 22°C) [Rohman 2013]; 165.7 mM-1 s-1 for 4-androsten-3-one-5-ene-17-carboxylic acid (pH 8.0, 30°C) [Wang 2017]; 420.4 mM-1 s-1 for 9alpha-hydroxy-4-androstene-3,17-dione (pH 8.0, 30°C) [Wang 2017]; 663.2 mM-1 s-1 for 21-chloro-17-hydroxy-pregna-4,9(11)-diene-3,20-dione (pH 8.0, 30°C) [Wang 2017]; 875 mM-1 s-1 for 11beta,17alpha,21-trihydroxypregn-4-ene-3,20-dione acetate (pH 8.0, 30°C) [Wang 2017]; 904.4 mM-1 s-1 for cortisone (pH 8.0, 30°C) [Wang 2017]; 987.5 mM-1 s-1 for 4-androstene-3,17-dione (pH 8.0, 30°C) [Wang 2017]; 1084.2 mM-1 s-1 for 11beta,17alpha,21-trihydroxypregn-4-ene-3,20-dione (pH 8.0, 30°C) [Wang 2017]; 1141.6 mM-1 s-1 for testosterone (pH 8.0, 30°C) [Wang 2017]; 1175.8 mM-1 s-1 for 17alpha-hydroxypregn-4-ene-3,20-dione (pH 8.0, 30°C) [Wang 2017]; 1257.4 mM-1 s-1 for progesterone (pH 8.0, 30°C) [Wang 2017]; 1511.2 mM-1 s-1 for 21-acetoxy-pregna-4,9(11),16-triene-3,20-dinone (pH 8.0, 30°C) [Wang 2017]; 1592.9 mM-1 s-1 for androst-4,9(11)-diene-3,17-dione (pH 8.0, 30°C) [Wang 2017]; 1674.8 mM-1 s-1 for cortexolone (pH 8.0, 30°C) [Wang 2017]
Specific activity in Rhodococcus erythropolis: 72.9 µmol/min/mg (pH 8.0, 22°C) [Rohman 2013]
Function in Rhodococcus erythropolis: physiological function (3-ketosteroid DELTA1-dehydrogenase plays a crucial role in the early steps of steroid degradation by introducing a double bond between the C1 and C2 atoms of the A-ring of its 3-ketosteroid substrates) [Rohman 2012]; physiological function (aerobic degradation of the sterol tetracyclic nucleus by microorganisms comprises the catabolism of A/B-rings, followed by that of C/D-rings. B-ring rupture at the C9,10-position is a key step involving 3-ketosteroid DELTA1-dehydrogenase (KstD) and 3-ketosteroid 9alpha-hydroxylase (KstH). Their activities lead to the aromatization of C4,5-en-containing A-ring causing the rupture of B-ring. C4,5alpha-hydrogenated 3-ketosteroid can be produced by the growing microorganism containing a 5alpha-reductase. In this case, the microorganism synthesizes, in addition to KstD and KstH, a 3-ketosteroid DELTA4-(5alpha)-dehydrogenase (Kst4D) in order to produce the A-ring aromatization, and consequently B-ring rupture. KstD and Kst4D are FAD-dependent oxidoreductases. KstH is composed of a reductase and a monooxygenase. This last component is the catalytic unit, it contains a Rieske-[2Fe-2S] center with a non-heme mononuclear iron in the active site. The characterized KstDs are active on 3-ketosteroids containing a short C17-chain or devoid of this chain. C-4,5-hydrogenated 3-ketosteroids are substrates, only if they are of the 5alpha-configuration) [Kreit 2019]; evolution (3-oxosteroid DELTA1-dehydrogenases are found in a large variety of microorganisms, especially in bacteria belonging to the phylum Actinobacteria) [Wojcik 2021]; three-dimensional structure of a 3-oxosteroid DELTA1-dehydrogenase and structure-function analysis, enzyme reaction mechanism analysis, overview. Molecular dynamics simulations on KSTD1 from Rhodococcus erythropolis [Wojcik 2021]; physiological function (3-oxosteroid DELTA1-dehydrogenases (DELTA1-KSTDs) are FAD-dependent enzymes that catalyze the introduction of a double bond between the C1 and C2 atoms of the A-ring of 3-ketosteroid substrates. They play a critical role in the early steps of the degradation of the steroid core. Enzyme DELTA1-KSTD is also essential for steroid ring opening under anaerobic conditions) [Wojcik 2021]
Expression in Rhodococcus erythropolis: up-regulated (the enzyme is induced during the bacterial growth on 17alpha-methyl-testosterone) [Kreit 2019]
Variants in Rhodococcus erythropolis: S325F (mutant enzyme has no detectable KSTD enzyme activity) [van der Geize 2002]; T503I (mutant enzyme has no detectable KSTD enzyme activity) [van der Geize 2002]; Y119F (almost complete loss of activity) [Rohman 2013]; Y318F (almost complete loss of activity) [Rohman 2013]; Y487F (almost complete loss of activity) [Rohman 2013]; development of a synthetic 3-ketosteroid DELTA1-dehydrogenase (DELTA1-KstDR) for the generation of a catabolic pathway enabling cholesterol degradation in human cells. Coexpression with cholesterol-3-hydroxy-dehydrogenase (CholD) and 3-oxosteroid-9alpha-hydroxylase (Kst-9alphaH). CholD activity catalyzes the generation of a C-3 ketone, which is needed for DELTA1-KstD activity, which introduces a double bond between the C-1 and C-2 atoms of 3-oxosteroids. Cholesterol catabolism pathway in Actinomycetes, overview. The downstream enzymes need to have equal or greater activity when compared to the enzymes acting upstream to allow the pathway to flow and to prevent the accumulation of toxic intermediates, kinetic study [D'Arcy 2019]
Subunits in Rhodococcus erythropolis: x * 56000 [Rohman 2012]; x * 53800, recombinant enzyme, SDS-PAGE, x * 53073, sequence calculation [Wang 2017]
Molecular weight in Rhodococcus erythropolis: 53000 Da (SDS-PAGE) [Knol 2008]; 60000 Da (SDS-PAGE) [Knol 2008]; 61000 Da (SDS-PAGE) [Knol 2008]; 56000 Da (x * 56000) [Rohman 2012]
pH optimum in Rhodococcus erythropolis: 7-8 (30°C, reaction with 4-androstene-3,17-dione) [van der Geize 2002]; 8 (recombinant enzyme) [Wang 2017]; 8 [Wojcik 2021]; 7.5 (assay at) [D'Arcy 2019]
Temperature optimum in Rhodococcus erythropolis: 30 °C (recombinant enzyme) [Wang 2017]; 30 °C [Wojcik 2021]; 37 °C (assay at) [D'Arcy 2019]
pH stability in Rhodococcus erythropolis: 6-9 (below pH 6.0 no apparent Tm is observed, indicating that DELTA1-KSTD1 is destabilized at low pH. The higher the pH value, within the range of pH 6.0-9.0, the higher the apparent Tm of DELTA1-KSTD1. At pH 9.0 the apparent Tm of DELTA1-KSTD1 is about 7 K higher than at pH 7.0) [Rohman 2012]
Stability in Rhodococcus erythropolis: KSTD3 activity is lost upon purification using Ni-NTA column chromatography [Knol 2008]
Storage in Rhodococcus erythropolis: 4°C, purified recombinant enzyme, stable in 50 mM Tris-HCl, pH 8.0, for at least 2 weeks [Wang 2017]
Crystal structure in Rhodococcus erythropolis: sitting drop vapour diffusion method, mixing of 15 mg/ml protein in 25 mM bicine, pH 9.0, 100 mM NaCl, 10% v/v glycerol with 2% v/v PEG 400, 0.1 M, HEPES, pH 7.5, 2.0 M ammonium sulfate, 20°C, 5-7 days, method optimization, X-ray diffraction structure determination and analysis at 2.0 A resolution, multiwavelength anomalous dispersion analysis [Rohman 2012]; in complex with the reaction product 1,4-androstadiene-3,17-dione, to 2.3 A resolution. Key active site residues are Tyr119, Tyr318, Tyr487, and Gly491 [Rohman 2013]
Cloning in Rhodococcus erythropolis: unmarked gene deletion, biochemical evidence for a second 3-ketosteroid-DELTA1-dehydrogenase [Van der Geize 2001]; expression in Escherichia coli [van der Geize 2002]; expressed in Escherichia coli BL21(DE3) cells [Knol 2008]; gene kstD1, heterologous expression of the His-tagged DELTA1-KSTD1 protein in Escherichia coli strain BL21(DE3) [Rohman 2012]; gene kstd, DNA and amino acid sequence determination and analysis, phylogenetic analysis and tree, recombinant overexpression of His-tagged enzyme in Escherichia coli strain BL21(DE3) [Wang 2017]; gene kstD1, recombinant enzyme expression in Escherichia coli strain BL21(DE3) [Wojcik 2021]; gene kstD1, a synthetic DELTA1-KstD, developed based on the KstD1 gene of Rhodococcus erythropolis, stable recombinant expression of the enzyme as an N-terminal FLAG His-patch thioredoxin fusion protein in Escherichia coli and in human Hep-3B and U-937 cells. The enzyme, when expressed in human cells, introduces a double bond between the C-1 and C-2 atoms of 3-oxosteroids. This represents an integral step needed for cholestane A-ring aromatization and B-ring opening for which humans have no known orthologue, coexpression with cholesterol-3-hydroxy-dehydrogenase (CholD) and 3-oxosteroid-9alpha-hydroxylase (Kst-9alphaH) [D'Arcy 2019]
Purification in Rhodococcus erythropolis: KSTD3 activity is lost upon purification using Ni-NTA column chromatography [Knol 2008]; recombinant His-tagged DELTA1-KSTD1 from Escherichia coli strain BL21(DE3) by nickel affinity chromatography and gel filtration [Rohman 2012]; recombinant His-tagged enzyme from Escherichia coli strain BL21(DE3) by nickel affinity chromatography [Wang 2017]; recombinant enzyme from Escherichia coli strain BL21(DE3) [Wojcik 2021]; recombinant N-terminally FLAG and His-tagged synthetic enzyme from Escherichia coli by nickel affinity chromatography [D'Arcy 2019]
Application in Rhodococcus erythropolis: synthesis (recombinant enzyme application potential of the former in the synthesis of prednisolone, method evaluation and optimization) [Wang 2017]; 3-oxosteroid DELAT1-dehydrogenases are of particular interest for the etiology of some infectious diseases, for the production of starting materials for the pharmaceutical industry, and for environmental bioremediation applications [Wojcik 2021]; molecular biology (development of a synthetic 3-ketosteroid DELTA1-dehydrogenase for the generation of a catabolic pathway enabling cholesterol degradation in human cells) [D'Arcy 2019]

Enzyme: EC 1.3.99.4: 3-oxosteroid 1-dehydrogenase.
Synonyms: 1-ene-dehydrogenase, 3-keto-5alpha-steroid DELTA(1)-dehydrogenase, 3-ketosteroid 1(2)-dehydrogenase, 3-ketosteroid delta1-dehydrogenase, 3-ketosteroid-1-en-dehydrogenase, 3-ketosteroid-D1-dehydrogenase, 3-ketosteroid-DELTA1-dehydrogenase, 3-oxosteroid D1-dehydrogenase, 3-oxosteroid Delta1-dehydrogenase, 3-oxosteroid:(2,6-dichlorphenolindophenol) DELTA1-oxidoreductase, 3-oxosteroid:(2,6-dichlorphenolindophenol)D1-oxidoreductase, 4-en-3-oxosteroid:(acceptor)-1-en-oxido-reductase, 4-ene-3-oxosteroid: (acceptor)-1-ene-oxoreductase, 4-ene-3-oxosteroid:(acceptor)l-ene-oxidoreductase, D1-dehydrogenase, D1-steroid reductase, dehydrogenase, 3-oxo steroid Delta 1-, Delta1-dehydrogenase, DELTA1-KSTD1, DELTA1-steroid reductase, ketosteroid DELTA1-dehydrogenase, KsdD, KsdD1, KsdD2, KsdDM, KSDH, KstD, KSTD1, KSTD2, KSTD3, KSTD3 orthologue, KstDF, Rv3537, steroid-1-dehydrogenase
MetaCyc pathways: androstenedione degradation I (aerobic); androstenedione degradation II (anaerobic); testosterone degradation (anaerobic)
BRENDA pathways: androgen and estrogen metabolism
Protein in Rhodococcus erythropolis: studied in [Van der Geize 2001]; kstD2 (Q8RLT5) [van der Geize 2002]; kstD3 (A9QAE5), kstD2 (Q8RLT5), kstD1 (Q9RA02) (kstD3 (A9QAE5): isozyme KSTD3; kstD2 (Q8RLT5): isozyme KSTD2; kstD1 (Q9RA02): isozyme KSTD1) [Knol 2008]; kstD1 (Q9RA02) (three 3-ketosteroid DELTA1-dehydrogenase isoenzymes, gene kstD1 encodes isozyme DELTA1-KSTD1) [Rohman 2012]; kstD1 (Q9RA02) [Rohman 2013, Wang 2017, Wojcik 2021]; kstD1 (Q9RA02) (3 KstD isozymes) [Kreit 2019]; kstD1 (Q9RA02) (Arthrobacter picolinophilus) [D'Arcy 2019]
Names used in Rhodococcus erythropolis: ketosteroid DELTA1-dehydrogenase [van der Geize 2002]; KSTD2 [van der Geize 2002]; 3-keto-5alpha-steroid DELTA(1)-dehydrogenase [Knol 2008]; 4-ene-3-oxosteroid: (acceptor)-1-ene-oxoreductase [Knol 2008]; KSTD1 (isozyme) [Knol 2008]; KSTD2 (isozyme) [Knol 2008]; KSTD3 (isozyme) [Knol 2008]; 3-ketosteroid delta1-dehydrogenase [Rohman 2012, Kreit 2019, Wojcik 2021, D'Arcy 2019]; DELTA1-KSTD1 [Rohman 2012, Rohman 2013]; KSTD1 [Rohman 2013, Wojcik 2021, D'Arcy 2019]; 3-ketosteroid-DELTA1-dehydrogenase [Wang 2017]; KstD [Wang 2017, Kreit 2019]; ReKstD1 [Wang 2017]; DELTA1-KstD [Wojcik 2021, D'Arcy 2019]; DELTA1-KstDR [D'Arcy 2019]

References:
[Van der Geize 2001] Van der Geize, R.; Hessels, G.I.; van Gerwen, R.; van der Meijden, P.; Dijkhuizen, L. Unmarked gene deletion mutagenesis of kstD, encoding 3-ketosteroid DELTA1-dehydrogenase, in Rhodococcus erythropolis SQ1 using sacB as counter-selectable marker (2001), FEMS Microbiol. Lett., 205, 197-202.
[van der Geize 2002] van der Geize, R.; Hessels, G.I.; Dijkhuizen, L. Molecular and functional characterization of the kstD2 gene of Rhodococcus erythropolis SQ1 encoding a second 3-ketosteroid DELTA(1)-dehydrogenase isoenzyme (2002), Microbiology, 148, 3285-3292.
[Knol 2008] Knol, J.; Bodewits, K.; Hessels, G.I.; Dijkhuizen, L.; van der Geize, R. 3-Keto-5alpha-steroid DELTA(1)-dehydrogenase from Rhodococcus erythropolis SQ1 and its orthologue in Mycobacterium tuberculosis H37Rv are highly specific enzymes that function in cholesterol catabolism (2008), Biochem. J., 410, 339-346.
[Rohman 2012] Rohman, A.; van Oosterwijk, N.; Dijkstra, B.W. Purification, crystallization and preliminary X-ray crystallographic analysis of 3-ketosteroid DELTA1-dehydrogenase from Rhodococcus erythropolis SQ1 (2012), Acta Crystallogr. Sect. F, 68, 551-556.
[Rohman 2013] Rohman, A.; van Oosterwijk, N.; Thunnissen, A.M.; Dijkstra, B.W. Crystal structure and site-directed mutagenesis of 3-ketosteroid Delta1-dehydrogenase from Rhodococcus erythropolis SQ1 explain its catalytic mechanism (2013), J. Biol. Chem., 288, 35559-35568 .
[Wang 2017] Wang, X.; Feng, J.; Zhang, D.; Wu, Q.; Zhu, D.; Ma, Y. Characterization of new recombinant 3-ketosteroid-DELTA1-dehydrogenases for the biotransformation of steroids (2017), Appl. Microbiol. Biotechnol., 101, 6049-6060 .
[Kreit 2019] Kreit, J. Aerobic catabolism of sterols by microorganisms key enzymes that open the 3-ketosteroid nucleus (2019), FEMS Microbiol. Lett., 366, fnz173 .
[Wojcik 2021] Wojcik, P.; Glanowski, M.; Wojtkiewicz, A.M.; Rohman, A.; Szaleniec, M. Universal capability of 3-ketosteroid ?1-dehydrogenases to catalyze DELTA1-dehydrogenation of C17-substituted steroids (2021), Microb. Cell Fact., 20, 119 .
[D'Arcy 2019] D'Arcy, B.M.; Swingle, M.R.; Schambeau, L.; Pannell, L.; Prakash, A.; Honkanen, R.E. Development of a synthetic 3-ketosteroid DELTA1-dehydrogenase for the generation of a novel catabolic pathway enabling cholesterol degradation in human cells (2019), Sci. Rep., 9, 5969 .